Candidate Homo sapiens genes, from OCR of the figure and alias matching: AGO1, BAK1, GSTA5, NPDC1, TFAP2A, CDKN2A, BIN2, GSTK1, GSTA1, GSTT2, GSTZ1, ZNF346, MYB, GSTA2, GSTA4, GSTA3, GSTO2, GSTM1, CSAD, GSTO1, SLC31A1, GSTM3, ERF, GSTM2, NFYA, GSTM5, GSTT2B, SASH3, RNASE3, NLRP1, GSTP1, GSTM4

Caption: Relationships between miRNAs and their targets associated with (a) drought response, (b) plant hormone signal transduction pathway.
Paper: Small RNA and degradome deep sequencing reveals drought‐and tissue‐specific micrornas and their important roles in drought‐sensitive and drought‐tolerant tomato genotypes. Bilgin Candar‐Cakir, et al. Plant Biotechnol J. 2016 Aug;14(8):1727-1746. PMC5067666, F11
Pathway figure: MiRNAs and their targets associated with (a) drought response, (b) plant hormone signal transduction pathway
